Angiocrine factors control liver function
Angiodiversity and organotypic functions of sinusoidal endothelial cells. Philipp-Sebastian Koch, et al. Angiogenesis. 2021 Mar 21 :1-22. PMC7982081, F5

Angiocrine factors control liver function. The hepatic endothelium is not just a passive conduit for blood. Instead, it acts as instructive gatekeeper regulating the hepatic microenvironment through EC-derived angiocrine factors. Pericentral LSEC are a prime example of angiocrine signaling. They modulate hepatocytic function, by secreting angiocrine Wnt2, Wnt9b, and Rspo3 to establish the spatial division of labor of hepatocytes (“metabolic liver zonation”). Concurrently, angiocrine Wnt-signaling fuels Axin2+, Lgr5+, and glutamine synthase (GS)+ pericentral hepatocytes to maintain the pericentral niche during tissue homeostasis. Moreover, angiocrine Wnt-signaling plays a pivotal role in regulating xenobiotic functions by modulating the hepatic cytochrome activity such as CYP2E1. In the portal zone, hepatocytes are actively involved in gluconeogenesis and urea cycle with increased expression of arginase (Arg1). Portal vein EC and periportal LSEC have high Notch activity with upregulated Dll4 expression. Angiocrine DLL4 may orchestrate monocyte recruitment to establish a niche for KC. Likewise, the hepatic immune zonation is further maintained by LSEC driven CXCL9 and through MYD88 pathway. Periportal LSEC also serve as a niche for resident LSEC progenitors expressing CD157. Midlobular LSEC control iron homeostasis by secretion of the angiocrine factors BMP2 and BMP6

Text mining of the figure suggests these Homo sapiens genes: ARG1, LGR5, AXIN2, WNT9B, RSPO3, WNT2, BMP6, BMP2, CXCL9
